Pathway figure: Eicosanoid biosynthetic pathway and its activation by RTK/GFR → ERK1/2 signaling
Paper: Niemann-Pick Type C2 Deficiency in Human Fibroblasts Confers Robust and Selective Activation of Prostaglandin E2 Biosynthesis. Andrey Frolov, et al. J Biol Chem. 2013 Aug 16;288(33):23696-23703. PMC3745317, F1
Text mining of the figure suggests these Homo sapiens genes: EGFR, MT-CO2, MT-CO1, C2, LOX, AKR1C3, PTGDS

Caption: Eicosanoid biosynthetic pathway and its activation by RTK/GFR → ERK1/2 signaling. Four major branches of the AA metabolic pathway are shown. COX-1/2, cyclooxygenase-1/2-dependent branch. COX-1/2 is also known as prostaglandin-endoperoxide synthase (PTGS) 1/2; LOX, lipoxygenase-dependent branch; CYP450, cytochrome P450-dependent branch; Non-enzymatic, free radical only-dependent branch. Unboxed abbreviations depict proteins and biosynthetic pathways. The boxed symbols identify AA and its metabolites that were measured in the current study by LC/MS/MS.
